EC 2.7.3.8: ammonia kinase

Class: Transferases (EC 2.-.-.-) > Transferring phosphorus-containing groups (EC 2.7.-.-) > Phosphotransferases with a nitrogenous group as acceptor (EC 2.7.3.-)
Reaction catalysed:
- NH4(+) + ATP = phosphoramidate + ADP + 2 H(+)
Rhea reactions: NH4(+) + ATP = phosphoramidate + ADP + 2 H(+) (RHEA:11024)
Comments:
- Has a wide specificity.
- In the reverse direction, N-phosphoglycine and N-phosphohistidine can also act as phosphate donors, and ADP, dADP, GDP, CDP, dTDP, dCDP, IDP and UDP can act as phosphate acceptors (in decreasing order of activity).
